Category: AR signaling pathway
Organism: Homo sapiens
Source: CPAD, pathway

Members (4):
1. CDK2AP1, KDM1A, PLK1, TXNDC5